batracylin
organism not stated, Comparative Toxicogenomics Database, MeSH C057924

Batracylin results in decreased activity of protein:
- TOP1, TOP2A (PMID 21388138)
